Kinetic measurements of one enzymatic reaction
Escherichia coli: D-sedoheptulose 7-phosphate isomerase (EC 5.3.1.28), gmhA (P63224). Source: Structure and function of sedoheptulose-7-phosphate isomerase, a critical enzyme for lipopolysaccharide biosynthesis and a target for antibiotic adjuvants (PMID 18056714).
  - forward direction; rate law Michaelis-Menten; recombinant; 22 °C; kcat/Km(D-Sedoheptulose 7-phosphate) 500 M^-1 s^-1, kcat 0.44 s^-1, concentration(unknown compound) 2.38e-06 M, Km(D-Sedoheptulose 7-phosphate) 0.0009 ± 0.0003 M, concentration(D-Sedoheptulose 7-phosphate) 0 to 0.002 M
  - forward direction
Helicobacter pylori: D-sedoheptulose 7-phosphate isomerase (EC 5.3.1.28), gmhA (O25528). Source: Functional characterization of Helicobacter pylori 26695 sedoheptulose 7-phosphate isomerase encoded by hp0857 and its association with lipopolysaccharide biosynthesis and adhesion (PMID 27369071).
  - forward direction; rate law Michaelis-Menten; recombinant; 25 °C; concentration(unknown compound) 2.38e-06 M, concentration(D-Sedoheptulose 7-phosphate) 0 to 0.002 M, kcat 33.1 ± 2.1 s^-1, Km(D-Sedoheptulose 7-phosphate) 0.0005 ± 0.0001 M, kcat/Km(D-Sedoheptulose 7-phosphate) 7.19e+04 M^-1 s^-1

Reaction: D-Sedoheptulose 7-phosphate <-> D-Glycero-D-manno-heptose 7-phosphate (SABIO-RK)